Category: Ionocytes
Organism: Homo sapiens
Source: PanglaoDB, cell type

Members (12):
1. ASCL3, CFTR, CLCNKB, FOXI1, FOXN4, KCNMA1, P33267, SCGB1A1, SLC12A2, SLC9A4, SLC9A7, TFCP2L1